Target: MTF2
Organism: Homo sapiens
Identifier: Q9Y483
Protein name: Metal-response element-binding transcription factor 2

Regulation collected from pathway and interaction resources:
1. PRKD2 (Serine/threonine-protein kinase D2) acts on MTF2 [PhosphoPoint, SPIKE; PMID 15231748]
2. Signalling regulators without a cited paper, each activates MTF2: MAPK8 [PhosphoNetworks, Wang]
3. AR (Androgen receptor) regulates transcription of MTF2 [HTRIdb; PMID 20610535]
4. KLF4 (Krueppel-like factor 4) induces transcription of MTF2 [ExTRI, NTNU.Curated; PMID 18831784]
5. NANOG (Homeobox protein NANOG) induces transcription of MTF2 [NTNU.Curated, TRRUST, DoRothEA confidence D; PMID 22378194]
6. Binding partners, no direction known: EZH2 [HINT, InnateDB; PMID 33961781, 34591612, 24457600]; GPRASP1 [HPRD, SPIKE; PMID 16169070]; SMAD3 [HPRD, SPIKE; PMID 15231748, 16189514]

Intercellular roles and location: intracellular